SBH2 (SGD:S000002127)
GO-CAM causal activity model. Organism: Saccharomyces cerevisiae S288C.

Annotated activities:
- SBH2 has guanyl-nucleotide exchange factor activity [PMID 12750387]
- SBH2 acts in SRP-dependent cotranslational protein targeting to membrane [PMID 18347066]
Other statements:
- SBH2 (located in nuclear inner membrane) [PMID 27831485]
- SBH2 (part of Ssh1 translocon complex) [PMID 8612571]